Target: Retinoid X receptor-γ
Class: nuclear hormone receptor
Family: 2B. Retinoid X receptors
Genes: human RXRG; mouse Rxrg; rat Rxrg

Ligands:
1. Endogenous: alitretinoin (agonist; pIC50 7.0-8.0; human; PMID 8380496, 7791761, 1310260, 8837780, 1309942, 1312497)
2. Approved drug: bexarotene (agonist, family selective; pIC50 7.5; human; PMID 10637371, 10052980, 8071941)
3. AGN194204 (agonist; pKd 8.4; PMID 11428923)
4. LG100268 (agonist; pIC50 8.0-8.5; PMID 10637371, 8837780, 8308867)
5. [3H]9-cis-retinoic acid (agonist, full agonist; pKd 7.9; mouse; PMID 8380496)
6. compound 28 [Heitel et al., 2019] (agonist; pEC50 5.8; human; PMID 30783504)
7. LG100754 (antagonist; pKi 7.9; PMID 8837780)
8. WCF-598 (binding; pIC50 7.9; human; PROTAC degrader; PMID 41860027)